initiation factor (infA, PA2619)

Organism: Pseudomonas aeruginosa PAO1
Location: Cytoplasmic
General function: cellular protein metabolic process
Specific function: translation initiation factor activity, RNA binding

Gene Ontology:
Function: translation initiation factor activity; RNA binding
Process: cellular protein metabolic process